Relations of Homo sapiens KRTAP4-2 in Comparative Toxicogenomics Database, through Pathway Commons
Gene-to-gene relations here were derived automatically, often by joining two papers through a shared chemical. They need not mean that one gene acts on the other.

KRTAP4-2 is affected by CGP 52608 [PMID 28238834]; Resveratrol [PMID 23557933]; aflatoxin B1 [PMID 27153756]; benzo[a]pyrene [PMID 27901495].
KRTAP4-2 is in a complex with RORA.